Organism: Blochmanniella floridana

Member: 3-deoxy-manno-octulosonate cytidylyltransferase, gene kdsB (Bfl376), UniProt Q7VR47, EC 2.7.7.38
  3-deoxy-alpha-D-manno-oct-2-ulosonate + CTP = CMP-3-deoxy-beta-D-manno-octulosonate + diphosphate [RHEA:23448]
  Location: Cytoplasm
  Function: Activates KDO (a required 8-carbon sugar) for incorporation into bacterial lipopolysaccharide in Gram-negative bacteria.
  Evidence for the pathway: by sequence model

Pathway: lipopolysaccharide biosynthesis (bacterial outer membrane biogenesis) in Blochmanniella floridana.
